# Xanthotoxol <=> 5,8-Dihydroxypsoralen
KEGG reaction R12887

[Equation]
Xanthotoxol <=> 5,8-Dihydroxypsoralen

[Compounds]
  Xanthotoxol (C00841, C11H6O4)
  5,8-Dihydroxypsoralen (C22444, C11H6O5)

[Pathways]
  Biosynthesis of various plant secondary metabolites (map00999)

[Comment]
  unclear reaction

[References]
  Zhao Y et al. Cloning, Functional Characterization, and Catalytic Mechanism of a Bergaptol O-Methyltransferase from Peucedanum praeruptorum Dunn. Front Plant Sci 7:722 (2016) PMID:27252733
  Hehmann M et al. Furanocoumarin biosynthesis in Ammi majus L. Cloning of bergaptol O-methyltransferase. Eur J Biochem 271:932-40 (2004) PMID:15009205
